A KEGG ortholog group

Reactions catalysed
  Naphthalene + NADPH + Oxygen + H+ <=> (1R,2S)-Naphthalene 1,2-oxide + NADP+ + H2O (R07000)
  Naphthalene + NADPH + Oxygen + H+ <=> (1S,2R)-Naphthalene 1,2-oxide + NADP+ + H2O (R07001)
  Retinoate + NADPH + H+ + Oxygen <=> all-trans-5,6-Epoxyretinoic acid + NADP+ + H2O (R08391)
  Retinoate + [Reduced NADPH---hemoprotein reductase] + Oxygen <=> all-trans-4-Hydroxyretinoic acid + [Oxidized NADPH---hemoprotein reductase] + H2O (R08392)

Pathways
  Retinol metabolism (map00830)
  Metabolism of xenobiotics by cytochrome P450 (map00980)
  Metabolic pathways (map01100)

Functional classification
  KEGG Orthology (KO) > Brite Hierarchies > Protein families: metabolism > Cytochrome P450
  Enzymes > 1. Oxidoreductases > 1.14  Acting on paired donors, with incorporation or reduction of molecular oxygen > 1.14.14  With reduced flavin or flavoprotein as one donor, and incorporation of one atom of oxygen into the other donor > 1.14.14.1  unspecific monooxygenase
  Cytochrome P450 > Cytochrome P450, animal type > CYP2 family

Name of this ortholog: cytochrome P450 family 2 subfamily S1
KEGG ortholog K07420
Symbol: CYP2S1
EC: 1.14.14.1

Genes in model organisms
  Homo sapiens (human): CYP2S1
  Mus musculus (house mouse): Cyp2s1
  Rattus norvegicus (rat): Cyp2s1

References
  Rylander T et al. Identification and tissue distribution of the novel human cytochrome P450 2S1 (CYP2S1). Biochem Biophys Res Commun 281:529-35 (2001) doi:10.1006/bbrc.2001.4390
